Organism: Chlamydia caviae (strain ATCC VR-813 / DSM 19441 / 03DC25 / GPIC) (Chlamydophila caviae)

Sub-pathway: 1-deoxy-D-xylulose 5-phosphate from D-glyceraldehyde 3-phosphate and pyruvate
Step 1 of 1: 1-deoxy-D-xylulose-5-phosphate synthase, gene dxs (CCA_00304), UniProt Q823V1, EC 2.2.1.7
  D-glyceraldehyde 3-phosphate + pyruvate + H(+) = 1-deoxy-D-xylulose 5-phosphate + CO2 [RHEA:12605]
  Cofactors: Mg(2+), thiamine diphosphate
  Function: Catalyzes the acyloin condensation reaction between C atoms 2 and 3 of pyruvate and glyceraldehyde 3-phosphate to yield 1-deoxy-D-xylulose-5-phosphate (DXP).
  Evidence for the pathway: by sequence model

Pathway: 1-deoxy-D-xylulose 5-phosphate biosynthesis (metabolic intermediate biosynthesis) in Chlamydia caviae (strain ATCC VR-813 / DSM 19441 / 03DC25 / GPIC) (Chlamydophila caviae).
